A lipid-related gene of Caenorhabditis elegans (LIPID MAPS Proteome Database).

GO function: phosphotransferase activity, for other substituted phosphate groups (IEA)
GO process: phospholipid biosynthetic process (IEA)
GO component: membrane (IEA)
Domains: CDP-alcohol phosphatidyltransferase; Choline/ethanolamine phosphotransferase

Together, these records describe CELE_F54D7.2, Protein F54D7.2 (Caenorhabditis elegans).